CALM1: innate immunity interactions
Curated in InnateDB. Organism: Homo sapiens.

- CALM1 interacts with DAPK1 (physical association). x-ray crystallography, PMID 20103772; affinity chromatography technology, PMID 15048887
- CALM1 interacts with ELAVL1 (physical association; CALM1 rna). anti bait coimmunoprecipitation, epithelial cell, cervical cancer cell line, PMID 19322201
- CALM1 interacts with IL7R (physical association). anti bait coimmunoprecipitation, CD4-positive helper T cell, PMID 20167604
- CALM1 interacts with IQGAP1 (physical association). coimmunoprecipitation, epithelial cell, breast adenocarcinoma cell line, PMID 9182573; pull down, epithelial cell, breast adenocarcinoma cell line, PMID 12446675; anti bait coimmunoprecipitation, epithelial cell, breast adenocarcinoma cell line, PMID 10608854; affinity chromatography technology, PMID 18567582
- CALM1 interacts with NOS2 (physical association). comigration in non denaturing gel electrophoresis, PMID 19358819; affinity chromatography technology, PMID 23438482
- CALM1 interacts with NOS3 (physical association). comigration in non denaturing gel electrophoresis, PMID 19358819; affinity chromatography technology, PMID 20705923; affinity chromatography technology, PMID 11397791
- CALM1 physically interacts with REL (physical interaction). coimmunoprecipitation, B cell, Burkitt lymphoma cell line, PMID 12556500
- CALM1 physically interacts with RELA (physical interaction). coimmunoprecipitation, B cell, Burkitt lymphoma cell line, PMID 12556500
- Complex of 3 interactors (physical association). anti bait coimmunoprecipitation, astrocyte, glioma cell line, PMID 12377780
- Complex of 3 interactors (physical association). coimmunoprecipitation, epithelial cell, embryonic kidney cell line, PMID 11734550
- EGFR interacts with CALM1 (physical association). pull down, epithelial cell, carcinoma cell line, PMID 16799092; affinity chromatography technology, PMID 14960328; affinity chromatography technology, PMID 16799092